TPRX2: pathway-derived functional interactions
Reactome functional interaction network. Organism: Homo sapiens.

- TPRX2 is functionally linked, without direction, to [same complex, same reaction, shared input] DUX4, TPRX1, TPRXL.
- TPRX2 is functionally linked, without direction, to [same complex, shared input] CREBBP, EP300.